Category: GPCR;V1R
Organism: Homo sapiens
Source: Almen2009, classes

Members (5):
VN1R1, VN1R2, VN1R3, VN1R4, VN1R5